Ligand: Ldopa (made or released through TYR)
Organism: Homo sapiens

Receptors in cell-cell communication lists:
GPR143 (G protein-coupled receptor 143): listed by CellPhoneDB v5; Signaling by Serotonin/Dopamine; ligand-receptor